Caption: Early biosynthetic pathway steps and diverted ‘shunt’ products
Paper: Total Synthesis, Biosynthesis and Biological Profiles of Clavine Alkaloids. Stephanie R. McCabe, et al. Org Biomol Chem. ;14(25):5894-5913. PMC4917493, Figure 1
Pathway figure: Early biosynthetic pathway steps and diverted ‘shunt’ products
